Reaction class: C1y-C2b:C1z-*:C1x+C1z-C1b+C2c; C1y-C2b:C1z-*:C1x+C1z-C1b+C2c; C1y-C2b:C2y-*:C1x+C1z-C1b+C2c; C1z-C1z:C1y+*-*+O2x:C1a+C1a+C1y-C1a+C1a+C1y; C1z-C2c:C1y-*:C1a+C1x+C1y-C1a+C1b+C2b; C1z-C2c:C1z-*:C1a+C1x+C1y-C1a+C1b+C2b; C1z-C2c:C1z-*:C1a+C1x+C1y-C1a+C1b+C2b; C2y-C2b:C1y-*:C1x+C2c-C1b+C2c; O1a-O2x:*-C1z:C1y-C1y
KEGG reaction class RC02604 (atom-type changes at the reaction centre, the different atoms and the matched atoms)

[Substrate-product pairs]
* (S)-2,3-Epoxysqualene / Protostadienol

[Reactions]
* (S)-2,3-Epoxysqualene <=> Protostadienol (R09689)

[Pathways]
* Sesquiterpenoid and triterpenoid biosynthesis (rn00909)

[Orthologs]
* protostadienol synthase [EC:5.4.99.32] (K15811)
